MNXR97048: Cytidylate kinase (CMP,dGTP)

Reaction: CDP + dGDP = CMP + dGTP
Mass and charge balanced.

The same reaction in each source database:
- BiGG CYTK10 (Cytidylate kinase (CMP,dGTP)): CDP C9H12N3O11P2 + DGDP C10H12N5O10P2 = CMP C9H12N3O8P + DGTP C10H12N5O13P3
- BiGG CYTK10n (Cytidylate kinase (CMP,dGTP),nuclear): CDP C9H12N3O11P2 + DGDP C10H12N5O10P2 = CMP C9H12N3O8P + DGTP C10H12N5O13P3
- VMH CYTK10: CMP + dGTP => CDP + dGDP
- VMH CYTK10n: CMP + dGTP => CDP + dGDP
